An enzyme

Name of this enzyme: Deleted entry
EC 1.1.1.293
Class: Oxidoreductases > Acting on the CH-OH group of donors > With NAD+ or NADP+ as acceptor

Comment:
- Deleted entry: tropinone reductase I. This enzyme was already in the Enzyme List as EC 1.1.1.206, tropine dehydrogenase so EC 1.1.1.293 has been withdrawn at the public-review stage

History:
- EC 1.1.1.293 created 2007, withdrawn while undergoing public review
